Schematic depiction of mechanochemical signaling pathway responsible for flow-mediated dilation in human coronary arterioles
Diversity in Mechanisms of Endothelium-Dependent Vasodilation in Health and Disease. Matthew J. Durand, et al. Microcirculation. ;20(3):239-247. PMC3625248, F3

Schematic depiction of mechanochemical signaling pathway responsible for flow-mediated dilation in human coronary arterioles. Shear stress can activate phospholipases to cleave arachidonic acid from cell membranes. This serves as a substrate for CYP450 monooxygenase production of EETs. These metabolites and/or shear directly activate TPRV4 channels to enhance calcium entry into endothelial cells. The rise in calcium, together with enhanced production of ROS from NADPH oxidase and mechanosensitive factors (unpublished data), stimulates mitochondrial production of superoxide. The mitochondrial-produced superoxide is dismutated to hydrogen peroxide, which diffuses to the vascular smooth muscle cell layer to oxidize cysteine residues of PKG1α, causing homodimerization and activation of the enzyme. The activated dimer opens BK channels on the cell membrane, leading to hyperpolarization and relaxation of the vascular smooth muscle layer. Abbreviations similar to . Also: CuZn SOD (copper-zinc superoxide dismutase); MnSOD (Manganese superoxide dismutase); PKG1α (protein kinase G 1α); PLA2 (phospholipase A2); TPRV4 (transient receptor potential vannilloid 4).

Automatic matches of the figure's words to Homo sapiens gene names (unchecked): TRPV4, GC, DECR1, PPIG, CYP17A1, CYP19A1, CYP20A1, CYP21A2, CYP24A1, CYP39A1, TBXAS1, CYP46A1, CYP51A1, CYP1A1, CYP1A2, CYP1B1, CYP11A1, CYP11B1, CYP11B2, CYP2A13, CYP2A6, CYP2A7, CYP2B6, CYP2C18, CYP2C19, CYP2C8, CYP2C9, CYP2D6, CYP2D7, CYP2E1, CYP2F1, CYP2J2, CYP2R1, CYP2S1, CYP2U1, CYP2W1, CYP26A1, CYP26B1, CYP26C1, CYP27A1, CYP27B1, CYP27C1, CYP3A4, CYP3A43, CYP3A5, CYP3A7, CYP4A11, CYP4A22, CYP4B1, CYP4F11, CYP4F12, CYP4F2, CYP4F22, CYP4F3, CYP4F8, CYP4V2, CYP4X1, CYP4Z1, CYP7A1, CYP7B1, CYP8B1, PTGIS, SOD2, PRKG1, MTG1, CSN3
